A lipid-related gene of Danio rerio (LIPID MAPS Proteome Database).

Function: Converts protoheme IX and farnesyl diphosphate to heme O.
Similarity: Belongs to the ubiA prenyltransferase family.
Subcellular Location: Mitochondrion membrane .
GO function: protoheme IX farnesyltransferase activity (IEA)
GO process: heme O biosynthetic process (IEA)
GO component: integral component of membrane (IEA); mitochondrial membrane (IEA)
Domains: Protohaem IX farnesyltransferase; Protohaem IX farnesyltransferase, mitochondria; UbiA prenyltransferase family

The entry described above is cox10, cytochrome c oxidase assembly homolog 10 (yeast) (Danio rerio).